# Hydrogenase-4 component F (hyfF, b2486, UniProt P77437)

Organism: Escherichia coli K-12 MG1655
EC: 1.-.-.-
Location: Cell inner membrane; Multi-pass membrane protein
General function: Involved in NADH dehydrogenase (ubiquinone) activity
Specific function: Specific function unknown

## Metabolites
Carbon dioxide; Formic acid; Hydrogen (gas); Hydrogen ion

## Gene Ontology
Function: catalytic activity; NADH dehydrogenase (quinone) activity; NADH dehydrogenase (ubiquinone) activity; NADH dehydrogenase activity; oxidoreductase activity; oxidoreductase activity, acting on NADH or NADPH
Process: ATP synthesis coupled electron transport; cellular metabolic process; electron transport chain; generation of precursor metabolites and energy; metabolic process; oxidation reduction; respiratory electron transport chain

## References
PMID 9278503, PMID 15919996, PMID 16738553, PMID 9205837